# C3W5P5
Organism: Homo sapiens
Identifier: C3W5P5

Regulation collected from pathway and interaction resources:
- HRAS (GTPase HRas) acts on C3W5P5 [EMBRACE, Ramilowski2015; PMID 12867418]

Intercellular roles and location: cell surface, cell surface ligand, receptor